L-histidine degradation into L-glutamate in Cupriavidus necator (strain ATCC 17699 / DSM 428 / KCTC 22496 / NCIMB 10442 / H16 / Stanier 337) (Ralstonia eutropha)

Class: Amino-acid degradation

Sub-pathway: N-formimidoyl-L-glutamate from L-histidine
Step 3 of 3: Imidazolonepropionase, gene hutI (H16_A3015), UniProt Q0K7D1, EC 3.5.2.7
  4-imidazolone-5-propanoate + H2O = N-formimidoyl-L-glutamate [RHEA:23660]
  Cofactors: Zn(2+), Fe(3+)
  Location: Cytoplasm
  Evidence for the pathway: by sequence model

Sub-pathway: L-glutamate from N-formimidoyl-L-glutamate (hydrolase route)
Step 1 of 1: Formimidoylglutamase, gene hutG (H16_A0044), UniProt Q0KFM5, EC 3.5.3.8
  N-formimidoyl-L-glutamate + H2O = formamide + L-glutamate [RHEA:22492]
  Cofactors: Mn(2+)
  Evidence for the pathway: by sequence model
